A drug

Properties:
* Formula: (C20H14O4)2. C20H25N3S
* Exact mass: 975.3553
* Mol weight: 976.14

Efficacy:
* Antipsychotic, Dopamine D2 receptor antagonist

Targets:
* DRD2

Pathways of the targets:
* Neuroactive ligand-receptor interaction (hsa04080)
* Dopaminergic synapse (hsa04728)

Class:
* Neuropsychiatric agent
* DG03200  Antipsychotic agent
* DG01905  Phenothiazine antipsychotics

Name of this drug: Perazine fendizoate (JAN)
KEGG drug D02608

Classification:
* Anatomical Therapeutic Chemical (ATC) classification > N NERVOUS SYSTEM > N05 PSYCHOLEPTICS > N05A ANTIPSYCHOTICS > N05AB Phenothiazines with piperazine structure > N05AB10 Perazine
* Drug groups > Neuropsychiatric agent > DG03200  Antipsychotic agent > DG01905  Phenothiazine antipsychotics > DG00881  Perazine
* Target-based classification of drugs > G Protein-coupled receptors > Rhodopsin family > Dopamine > DRD2

Comment:
* Phenothiazine derivative
* ATC code: N05AB10
* Chemical structure group: DG00881

Cross-references:
* PubChem: 17396778
* LigandBox: D02608
